Chromosomal passenger complex generates an alternative APC/C inhibitory signal that amplifies the 'wait anaphase' signal from unattached kinetochores
The chromosomal passenger complex and the spindle assembly checkpoint: kinetochore-microtubule error correction and beyond. Gerben Vader, et al. Cell Div. 2008;3:10-10. PMC2430558, F3

The chromosomal passenger complex generates an alternative APC/C inhibitory signal that amplifies the 'wait anaphase' signal from unattached kinetochores. Based on different sets of data (see text for details), we propose that in response to inappropriately attached kinetochores, the chromosomal passenger complex not only destabilises these attachments but also elicits an additional signal that inhibits the APC/C [35]. This could be via direct phosphorylation of APC/C subunits, or via direct control of the spindle assembly checkpoint. Ways be which the chromosomal passenger complex could exert direct control over the spindle checkpoint are through regulation of BubR1/Bub1 kinetochore levels, modulation of the mitotic checkpoint complex or via an as yet unknown pathway. Regardless the mechanism, this additional signal is thought to amplify the unattached kinetochore-derived signal, resulting in a robust checkpoint response when the number of unattached kinetochores is low.
